1-Phosphatidyl-D-myo-inositol (1-(9Z)-octadecenoyl,2-hexadecanoyl, 18:1(9Z)/16:0) (cpd30449) in ModelSEED biochemistry

Formed in:
- H2O [inside] + ATP [inside] + 1-Phosphatidyl-D-myo-inositol (1-(9Z)-octadecenoyl,2-hexadecanoyl, 18:1(9Z)/16:0) [inside] => ADP [inside] + Phosphate [inside] + H+ [inside] + 1-Phosphatidyl-D-myo-inositol (1-(9Z)-octadecenoyl,2-hexadecanoyl, 18:1(9Z)/16:0) [outside] (rxn34428)
- L-Inositol + CDP-1-(11Z)-octadecenoyl,2-hexadecanoyl-sn-glycerol <=> CMP + 2 H+ + 1-Phosphatidyl-D-myo-inositol (1-(9Z)-octadecenoyl,2-hexadecanoyl, 18:1(9Z)/16:0) (rxn35156)